Possible Homo sapiens genes, matched automatically to the figure's text: MSC, FABP4, FAP
Possible Mus musculus genes, matched automatically to the figure's text: Acc, Msc, Fabp4, Fap

Caption: A schematic overview of the metabolic crosstalk between the intestine, liver, and skeletal muscle in regulating intramuscular fat (IMF) deposition. Dietary nutrients are absorbed by intestinal epithelial cells, assembled into chylomicrons, and transported via the hepatic portal vein to the liver, where lipid and glucose metabolism are regulated through FXR, AMPK, and SREBP-1c signaling. Short-chain fatty acids (SCFAs) derived from gut fermentation further modulate hepatic energy homeostasis. In muscle, mesenchymal stem cells (MSCs) differentiate into adipocytes under the control of PPARγ, C/EBPα, Wnt/β-catenin, and BMP pathways, promoting IMF accumulation. This integrative network highlights the intestine–liver–muscle axis regulation of lipid synthesis, transport, and storage. ATP: Adenosine Triphosphate. ACC: Acetyl-CoA Carboxylase. IMF: Intramuscular Fat. Wnt: Wingless-Type (signaling pathway). ChREBP: Carbohydrate Response Element Binding Protein. FAP: Fibro/Adipogenic Progenitor. Lef1: Lymphoid Enhancer-Binding Factor 1. Runx2: Runt-Related Transcription Factor 2. PPARγ: Peroxisome Proliferator-Activated Receptor Gamma. C/EBPα: CCAAT/Enhancer-Binding Protein Alpha. SMAD: Mothers Against Decapentaplegic Homolog. MSC: Mesenchymal Stem Cell. BMP: Bone Morphogenetic Protein. FABP4: Fatty Acid-Binding Protein 4. SREBP-1c: Sterol Regulatory Element-Binding Protein 1c. ZFP: Zinc Finger Protein. SCFAs: Short-Chain Fatty Acids. Glut2: Glucose Transporter 2. CoA: Coenzyme A. FXR: Farnesoid X Receptor. AMPK: AMP-Activated Protein Kinase
Paper: Gut Microbiota-Derived Metabolites to Regulate Intramuscular Fat Deposition in Pigs. Han Yuan, et al. Microorganisms. 2026 Feb;14(2). PMC12943087, F1
Pathway figure: Schematic overview of the metabolic crosstalk between the intestine, liver, and skeletal muscle in regulating intramuscular fat (IMF) deposition
